Tryptophan metabolism in astrocytes, microglia and 5HT neuron
Quinolinic Acid and Nuclear Factor Erythroid 2-Related Factor 2 in Depression: Role in Neuroprogression. Yashika Bansal, et al. Front Pharmacol. 2019;10:452. PMC6536572, F2

Tryptophan metabolism in astrocytes, microglia and 5HT neuron. Tryptophan, precursor of serotonin is transported to brain with the aid of non-specific competitive L-type amino acid transporters. At homeostatic conditions tryptophan is metabolized to KA in astrocytes and 5HT in serotonergic neurons. KA is an NMDA and α7nAch receptor antagonist, hence acts as anti-excitotoxic and anticonvulsant, thus provide neuroprotection. Increased activation of inflammatory cascades either by psychological stress and LPS activates microglia (microgliosis). Increased inflammation due to psychological stress or LPS activates the enzymes of neurotoxic branch of kynurenine pathway in microglia. This leads to increased production of QA. Psychological stress and activation of inflammatory cascades diverts the metabolism of tryptophan towards QA. This shift hampers the neuroprotection provided by KA and decreases synthesis of 5HT in serotonergic neurons thus contribute to the depression pathophysiology. TRP, tryptophan; IDO, indoleamine-2,3-dioxygenase; KAT, kynurenine aminotransferase; TRPOH, tryptophan hydroxylase; AAADC, aromatic L-amino acid decarboxylase; 5HT, serotonin; 5HTP, 5-hydroxytryptophan; QA, quinolinic acid; KA, kynurenic acid; KYN, kynurenine; 3HK, 3-hydroxykynurenine; 3HAA, 3-hydroxyanthranilic acid; KMO, kynurenine monooxygenase; KYNU, kynureninase; 3HAO, 3-hydroxyanthranilate 3,4-dioxygenase.

Text mining of the figure suggests these Homo sapiens genes: KMO, IRF6, TSTD1, KYNU, IDO1, TYRP1
